Biotransformation rule bt0373: 1,3-Diketone -> Ketone + Carboxylate (EAWAG-BBD)

Aerobic Likelihood: Neutral
EAWAG-BBD Reaction(s):
- Cyclohepta-1,3,5-trione (O=C1CCC(=O)CC(=O)C1) + H2O => 4,6-Dioxoheptanoate (CC(=O)CC(=O)CCC([O-])=O); catalysed by cyclohepta-1,3,5-trione hydrolase (EC 3.7.1.-); reference: Bartholomew BA, Smith MJ, Trudgill PW, Hopper DJ. Appl Environ Microbiol (1996) 62(9): 3245-50.
- Dihydrophloroglucinol (OC1CC(O)=CC(=O)C1) + OH- => 3-Hydroxy-5-oxohexanoate (CC(=O)CC(O)CC([O-])=O); catalysed by dihydrophloroglucinol hydrolase (EC 3.7.1.-); rule bt0044: Enol to Keto; reference: Armstrong SM, Patel TR. J Basic Microbiol (1994) 34(2): 123-35.
- 4,6-Dioxoheptanoate (CC(=O)CC(=O)CCC([O-])=O) + H2O => Acetone (CC(C)=O) + Succinate ([O-]C(=O)CCC([O-])=O); catalysed by 4,6-dioxoheptanoate hydrolase (EC 3.7.1.-); reference: Bartholomew BA, Smith MJ, Trudgill PW, Hopper DJ. Appl Environ Microbiol (1996) 62(9): 3245-50.
- 4-Isopropenyl-2-ketocyclohexane-1-carboxyl-CoA (CC(=C)C1CCC(C(=O)SCCNC(=O)CCNC(=O)C(O)C(C)(C)COP(O)(=O)OP(O)(=O)OCC2OC(C(O)C2OP(O)(O)=O)n2cnc3c(N)ncnc23)C(=O)C1) + H2O => 3-Isopropenylpimelyl-CoA (CC(=C)C(CCCC(=O)SCCNC(=O)CCNC(=O)C(O)C(C)(C)COP(O)(=O)OP(O)(=O)OCC1OC(C(O)C1OP(O)(O)=O)n1cnc2c(N)ncnc12)CC([O-])=O); catalysed by 4-isopropenyl-2-ketocyclohexane-1-carboxyl-CoA hydrolase (EC 3.7.1.-); reference: van der Werf MJ, Swarts HJ, de Bont JA. Appl Environ Microbiol (1999) 65(5): 2092-102.
- 2-Ketocyclohexane-1-carboxyl-CoA (CC(C)(COP(O)(=O)OP(O)(=O)OCC1OC(C(O)C1OP(O)(O)=O)n1cnc2c(N)ncnc12)C(O)C(=O)NCCC(=O)NCCSC(=O)C1CCCCC1=O) + H2O => Pimeloyl-CoA (CC(C)(COP(O)(=O)OP(O)(=O)OCC1OC(C(O)C1OP(O)(O)=O)n1cnc2c(N)ncnc12)C(O)C(=O)NCCC(=O)NCCSC(=O)CCCCCC([O-])=O); catalysed by 2-ketocyclohexane-1-carboxyl-CoA hydrolase (EC 3.7.1.-); reference: Gallus C, Schink B. Microbiology (1994) 140 ( Pt 2): 409-16.
- Mentha-1,3-dione (CC(C)C1C(=O)C[C@H](C)CC1=O) + CoASH + ATP => 3,7-Dimethyl-5-oxo-octyl-CoA (CC(C)CC(=O)C[C@H](C)CC(=O)SCCNC(=O)CCNC(=O)C(O)C(C)(C)COP(O)(=O)OP(O)(=O)OCC1OC(C(O)C1OP(O)(O)=O)n1cnc2c(N)ncnc12) + ADP/AMP + Pi/PPi; catalysed by mentha-1,3-dione-CoA ligase (EC 6.2.1.-); reference: Hylemon PB, Harder J. FEMS Microbiol Rev (1998) 22(5): 475-88.
- 6-Oxo-2-hydroxycyclohexane-1-carboxyl-CoA (CC(C)(COP(O)(=O)OP(O)(=O)OCC1OC(C(O)C1OP(O)(O)=O)n1cnc2c(N)ncnc12)C(O)C(=O)NCCC(=O)NCCSC(=O)C1C(O)CCCC1=O) + H2O => 3-Hydroxypimelyl-CoA (CC(C)(COP(O)(=O)OP(O)(=O)OCC1OC(C(O)C1OP(O)(O)=O)n1cnc2c(N)ncnc12)C(O)C(=O)NCCC(=O)NCCSC(=O)CC(O)CCCC([O-])=O); catalysed by 6-oxo-2-hydroxycyclohexane-1-carboxyl-CoA hydrolase (EC 3.7.1.-); reference: Harwood CS, Gibson J. J Bacteriol (1997) 179(2): 301-9.
Comments:
Based on Grogan (2005), Straganz et al. (2002) and EC 3.7.1.7.
Similarities:
bt0358: Maleylacetoacetate --> Fumarate + Acetoacetate
bt0392: 3-Formylpyruvate derivative --> Pyruvate + Carboxylate
Enzymes whose known reactions match this rule in silico (enviLink):  (EC 3.7.1.-); cyclohexane-1,3-dione hydrolase (EC 3.7.1.10); 6-oxocamphor hydrolase (EC 3.7.1.18); fumarylacetoacetase (EC 3.7.1.2); 3-fumarylpyruvate hydrolase (EC 3.7.1.20); maleylpyruvate hydrolase (EC 3.7.1.23); 2,4-didehydro-3-deoxy-L-rhamnonate hydrolase (EC 3.7.1.26); acylpyruvate hydrolase (EC 3.7.1.5); acetylpyruvate hydrolase (EC 3.7.1.6); beta-diketone hydrolase (EC 3.7.1.7); mentha-1,3-dione-CoA ligase (EC 6.2.1.-).